MNXR95090: 5 Methylthio D ribose transport inout via proton symport

Reaction: PMF (MNXM01) [side 1] + 5-(methylsulfanyl)-D-ribose (MNXM729972) [side 1] = PMF (MNXM01) [side 2] + 5-(methylsulfanyl)-D-ribose (MNXM729972) [side 2]
Mass and charge balanced. Transport between compartments.
Compounds:
- PMF (MNXM01; mnx:PMF), H, charge 1, SMILES [H+]
- 5-(methylsulfanyl)-D-ribose (MNXM729972; chebi:78440), C6H12O4S, charge 0, SMILES CSC[C@H]1OC(O)[C@H](O)[C@@H]1O

The same reaction in each source database:
- BiGG 5MTRt2 (5 Methylthio D ribose transport inout via proton symport): 5-Methylthio-D-ribose [cytosol] + H+ [cytosol] = 5-Methylthio-D-ribose [extracellular] + H+ [extracellular]
- BiGG 5MTRtpp (5-Methylthio-D-ribose transport via proton symport (periplasm)): 5-Methylthio-D-ribose [periplasm] + H+ [periplasm] = 5-Methylthio-D-ribose [cytosol] + H+ [cytosol]
- ModelSEED rxn05481 (5-Methylthio-D-ribose transport in/out via proton symport; 5MTRt2): H+ [outside] + 5-Methylthio-D-ribose [outside] = H+ [inside] + 5-Methylthio-D-ribose [inside]
